Pathway figure: Current models of the signaling pathway of the spindle assembly checkpoint (SAC)
Paper: An Overview of the Spindle Assembly Checkpoint Status in Oral Cancer. José Henrique Teixeira, et al. Biomed Res Int. 2014;2014:145289. PMC4065761, F1
Possible Homo sapiens genes, matched automatically to the figure's text: CDC20, BUB3, APC, MCC, BUB1

Caption: Current models of the signaling pathway of the spindle assembly checkpoint (SAC). (a) According to the first model, the presence of unattached or inappropriate attached kinetochores activates the SAC (SAC on). At the kinetochore level, the complex Mad1-“closed” Mad2 generates a diffusible signal, converting the cytosolic “Open” Mad2 into new “Closed” Mad2, which in association with Bub3, BubR1, and Cdc20 forms the mitotic checkpoint complex. Mitotic checkpoint complex (MCC) sequesters Cdc20 preventing activation of the anaphase promoting complex/cyclosome (APC/C). Once all chromosomes are properly attached, MCC disassembles (SAC off) and Cdc20 is free to activate the APC/C that targets Securin and Cyclin B for degradation. This way, Separase is released and cleaves Coesins allowing sister chromatid separation, while Cyclin B degradation allows mitosis exit. (b) According to the second model, cytosolic “closed” Mad2 promotes a conformational change in Cdc20, allowing its binding to the N terminus of BubR1 bound to Bub3, which maintain the APC/C inhibited thus preventing anaphase onset. Once this complex is formed, “closed” Mad2 is released and returns to cytosol.
